# 3-methylcrotonyl CoA carboxylase 1 deficiency
Organism: Homo sapiens
Source: DisGeNet, disease

Members (2):
- MCCC1, MCCC2